Possible Homo sapiens genes, matched automatically to the figure's text: POT1, ECI1, CRCL, SP4

Caption: Pathway map of fatty acid metabolism. The map is compartmentalized (cytoplasm, peroxisome, mitochondrium and nucleus) and composed from three layers: the regulation layer on the right, which contains the TFs (light green rectangles) and the signals (green and purple ellipses for metabolites and conditions, respectively) that govern the transcription of genes (yellow rectangles) to their corresponding transcripts (green rhomboids) in the middle. The metabolic layer on the left depicts the translated enzymes (light green rectangles) that catalyze the interconversion of substrates and products (green ellipses), some of which are needed or produced from other subprocesses (blue hexagons) of the diauxic shift.
Paper: A comprehensive gene regulatory network for the diauxic shift in Saccharomyces cerevisiae. Ludwig Geistlinger, et al. Nucleic Acids Res. 2013 Oct;41(18):8452-8463. PMC3794591, Figure 5
Pathway figure: Pathway map of fatty acid metabolism
